TRAC: pathway-derived functional interactions
Reactome functional interaction network. Organism: Homo sapiens.

TRAC acts on [catalysis, same complex, shared input] ZAP70.
TRAC acts on [catalysis] GRAP2, LAT, LCP2, PLCG1, PRKCQ.
TRAC acts on and is acted on by [catalysis, same complex, shared input] CD247, CD3D, CD3E, CD3G, CD4, HLA-DPA1, HLA-DPB1, HLA-DQA1, HLA-DQA2, HLA-DQB1, HLA-DQB2, HLA-DRA, HLA-DRB1, HLA-DRB3, HLA-DRB4, HLA-DRB5, LCK, TRBC1, TRBV12-3, TRBV7-9.
TRAC acts on and is acted on by [catalysis, shared input] TRAV19, TRAV29DV5, TRAV8-4.
TRAC is acted on by [catalysis] CD274, CSK, PAG1, PDCD1, PDCD1LG2, PTPN11, PTPN22, PTPN6.
TRAC is functionally linked, without direction, to [catalysis, inhibition] PTPRC, PTPRJ.
TRAC is functionally linked, without direction, to [same complex, shared input] B2M, CD1A, CD1B, CD1C, CD1D, HLA-A, HLA-B, HLA-C, HLA-E, HLA-F, HLA-G, HLA-H.
TRAC is functionally linked, without direction, to [same complex] CD8A, CD8B.
TRAC is inhibited by (-) [inhibition] CD101.